PARP1: innate immunity interactions
Curated in InnateDB. Organism: Homo sapiens.

CASP3 cleaves PARP1 (cleavage reaction; CASP3 as enzyme, PARP1 as enzyme target). enzymatic study, PMID 9875225
CASP7 cleaves PARP1 (cleavage reaction; CASP7 as enzyme, PARP1 as enzyme target). enzymatic study, PMID 9875225
CDK2 physically associates with PARP1 (physical association). coimmunoprecipitation, embryonic stem cell line, PMID 21319273
Chek1 physically associates with PARP1 (physical association). anti tag coimmunoprecipitation, epithelial cell, osteosarcoma cell line, PMID 24356582
NFAT5 forms a complex with DHX9, PARP1, EFTUD2, DDX21, HNRNPF, HNRNPM, DDX17, HSPA8, PRKDC, HSP90AB1, SNRNP200, XRCC5, HNRNPK, HNRNPU (complex assembly). anti tag coimmunoprecipitation, epithelial cell, embryonic kidney cell line, PMID 17148781
NFAT5 physically associates with PARP1 (physical association). anti tag coimmunoprecipitation, epithelial cell, embryonic kidney cell line, PMID 17148781